MRPL52: pathway-derived functional interactions
Reactome functional interaction network. Organism: Homo sapiens.

MRPL52 is acted on by [catalysis, same complex, shared input] AURKAIP1, CHCHD1, DAP3, ERAL1, KGD4, MRPS10, MRPS11, MRPS12, MRPS14, MRPS15, MRPS16, MRPS17, MRPS18A, MRPS18B, MRPS18C, MRPS2, MRPS21, MRPS22, MRPS23, MRPS24, MRPS25, MRPS26, MRPS27, MRPS28, MRPS30, MRPS31, MRPS33, MRPS34, MRPS35, MRPS5, MRPS6, MRPS7, MRPS9, PTCD3.
MRPL52 is acted on by [catalysis, shared input] MTIF2, MTIF3.
MRPL52 is functionally linked, without direction, to [same complex, shared input] GFM1, GFM2, MRPL58, MRRF, MTRF1L, TUFM.
MRPL52 is functionally linked, without direction, to [same complex] GADD45GIP1, MRPL1, MRPL10, MRPL11, MRPL12, MRPL13, MRPL14, MRPL15, MRPL16, MRPL17, MRPL18, MRPL19, MRPL2, MRPL20, MRPL21, MRPL22, MRPL23, MRPL24, MRPL27, MRPL28, MRPL3, MRPL30, MRPL32, MRPL33, MRPL34, MRPL35, MRPL36, MRPL37, MRPL38, MRPL39, MRPL4, MRPL40, MRPL41, MRPL42, MRPL43, MRPL44, MRPL45, MRPL46, MRPL47, MRPL48, MRPL49, MRPL50, MRPL51, MRPL53, MRPL54, MRPL55, MRPL57, MRPL9, OXA1L.